iSynCJ816: Glyoxylate Metabolism
Organism: Synechocystis sp. PCC 6803
3 reactions and 6 genes.
The model file names no subsystems; reactions are grouped by the subsystem or pathway that their identifiers have in BiGG, VMH, KEGG or MetaCyc, so a group may be only a fragment of its pathway.

reaction | equation | compartment | EC | gene rule | PMID
Glycolate dehydrogenase (NAD) | Glycolate C2H3O3 + NAD+ -> Glyoxylate + H+ + NADH | cytosol | 1.1.1.79, 1.1.1.26, 1.1.1.29 | (glcD [SGL_RS13765] or SGL_RS09800) and SGL_RS03315 and SGL_RS04800 | -
Glyoxalate carboligase | 2 Glyoxylate + H+ -> 2-Hydroxy-3-oxopropanoate + CO2 | cytosol | 4.1.1.47 | SGL_RS09150 | -
Glycerate kinase | ATP C10H12N5O13P3 + (R)-Glycerate -> 3-Phospho-D-glycerate + ADP C10H12N5O10P2 + H+ | cytosol | 2.7.1.31 | SGL_RS06360 | -